Gluconeogenesis in Mycoplasmopsis synoviae (strain 53) (Mycoplasma synoviae)

Class: Carbohydrate biosynthesis

Member: Glucose-6-phosphate isomerase, gene pgi (MS53_0483), UniProt Q4A5S9, EC 5.3.1.9
  alpha-D-glucose 6-phosphate = beta-D-fructose 6-phosphate [RHEA:11816]
  Location: Cytoplasm
  Function: Catalyzes the reversible isomerization of glucose-6-phosphate to fructose-6-phosphate.
  Evidence for the pathway: by sequence model
Member: Triosephosphate isomerase, gene tpiA (MS53_0486), UniProt Q4A5S6, EC 5.3.1.1
  D-glyceraldehyde 3-phosphate = dihydroxyacetone phosphate [RHEA:18585]
  Location: Cytoplasm
  Evidence for the pathway: by sequence model
